Threonine and Lysine Metabolism in Escherichia coli str. K-12 substr. MG1655
Subsystem of iJO1366, a genome-scale metabolic model of Escherichia coli str. K-12 substr. MG1655. It holds 19 reactions and 20 genes.

1. Aspartate kinase, EC 2.7.2.4
   L-Aspartate + ATP <-> 4-Phospho-L-aspartate + ADP  (cytosol)
   Genes: thrA or metL or lysC

2. Aspartate-semialdehyde dehydrogenase, EC 1.2.1.11
   L-Aspartate 4-semialdehyde + NADP+ + Phosphate <-> 4-Phospho-L-aspartate + H+ + NADPH  (cytosol)
   Genes: asd

3. L-allo-threonine dehydrogenase, EC 1.1.1.381
   L-Allo-threonine + NADP+ <-> L-2-Amino-3-oxobutanoate + H+ + NADPH  (cytosol)
   Genes: ydfG

4. L-2-amino-3-oxobutanoate decarboxylation (spontaneous), EC 1.1.1.381
   L-2-Amino-3-oxobutanoate + H+ -> Aminoacetone + CO2  (cytosol)
   Genes: none (spontaneous)

5. Aminopropanol dehydrogenase reversible, EC 2.3.1.37, 1.1.1.75
   Aminoacetone + H+ + NADH <-> 1-Aminopropan-2-ol + NAD+  (cytosol)
   Genes: gldA

6. Homoserine dehydrogenase (NADPH), EC 1.1.1.3
   L-Homoserine + NADP+ <-> L-Aspartate 4-semialdehyde + H+ + NADPH  (cytosol)
   Genes: metL or thrA

7. Dihydrodipicolinate synthase
   L-Aspartate 4-semialdehyde + Pyruvate -> 2,3-Dihydrodipicolinate + 2 H2O + H+  (cytosol)
   Genes: dapA

8. Dihydrodipicolinate reductase (NADPH), EC 1.3.1.26
   2,3-Dihydrodipicolinate + H+ + NADPH -> NADP+ + 2,3,4,5-Tetrahydrodipicolinate  (cytosol)
   Genes: dapB

9. Tetrahydrodipicolinate succinylase, EC 2.3.1.117
   H2O + Succinyl-CoA + 2,3,4,5-Tetrahydrodipicolinate -> CoA + N-Succinyl-2-L-amino-6-oxoheptanedioate  (cytosol)
   Genes: dapD

10. Succinyldiaminopimelate transaminase, EC 2.6.1.17
   2-Oxoglutarate + N-Succinyl-LL-2,6-diaminoheptanedioate <-> L-Glutamate + N-Succinyl-2-L-amino-6-oxoheptanedioate  (cytosol)
   Genes: argD

11. Homoserine kinase, EC 2.7.1.39
   ATP + L-Homoserine -> ADP + H+ + O-Phospho-L-homoserine  (cytosol)
   Genes: thrB

12. Threonine synthase, EC 4.2.3.1
   H2O + O-Phospho-L-homoserine -> Phosphate + L-Threonine  (cytosol)
   Genes: thrC

13. Threonine aldolase, EC 4.1.2.5, 4.1.2.48
   L-Threonine -> Acetaldehyde + Glycine  (cytosol)
   Genes: glyA or ltaE

14. Succinyl-diaminopimelate desuccinylase, EC 3.5.1.18
   H2O + N-Succinyl-LL-2,6-diaminoheptanedioate -> LL-2,6-Diaminoheptanedioate + Succinate  (cytosol)
   Genes: dapE

15. Diaminopimelate epimerase, EC 5.1.1.7
   LL-2,6-Diaminoheptanedioate <-> Meso-2,6-Diaminoheptanedioate  (cytosol)
   Genes: dapF

16. Diaminopimelate decarboxylase, EC 4.1.1.20
   Meso-2,6-Diaminoheptanedioate + H+ -> CO2 + L-Lysine  (cytosol)
   Genes: lysA

17. Lysine decarboxylase, EC 4.1.1.18
   H+ + L-Lysine -> 1,5-Diaminopentane + CO2  (cytosol)
   Genes: ldcC or cadA

18. Phospho-L-threonine phosphatase (periplasmic), EC 3.1.3
   H2O + L-Threonine O-3-phosphate -> Phosphate + L-Threonine  (periplasm)
   Genes: aphA

19. L-allo-Threonine Aldolase
   L-Allo-threonine -> Acetaldehyde + Glycine  (cytosol)
   Genes: glyA or ltaE

Genes: thrA, metL, lysC, ydfG, gldA, lysA, dapF, dapB, dapA, asd, thrB, ldcC, cadA, dapE, argD, aphA, glyA, ltaE, thrC, dapD